SBML model, repository sybila/biodivine-boolean-models: source.raw


Species
- TSC1:TSC2_complex_neuron: symbol csa1842; levels 0-1; hgnc TSC1; Ensembl ENSG00000165699; GeneID 7248; UniProt Q92574 TSC1; hgnc 12362; refseq NM_000368; UniProt P49815 TSC2; Ensembl ENSG00000103197
- mTORC1_complex: symbol csa1849; levels 0-1; GO:0031931; hgnc 24825; refseq NM_022372; GeneID 64223; Ensembl ENSG00000167965; UniProt Q9BVC4 MLST8; hgnc MLST8; Ensembl ENSG00000141564
- GATOR1_complex: symbol csa1855; levels 0-1; GO:0035859; hgnc 24969; refseq NM_006545; Ensembl ENSG00000114388; hgnc NPRL2; GeneID 10641; UniProt Q8WTW4 NPRL2; hgnc 18423
- TSC1:TSC2_complex_neuron: symbol csa1841; levels 0-1; hgnc TSC1; Ensembl ENSG00000165699; GeneID 7248; UniProt Q92574 TSC1; hgnc 12362; refseq NM_000368; UniProt P49815 TSC2; Ensembl ENSG00000103197
- AMPK_complex_neuron: symbol csa1847; levels 0-1; GO:0031588
- mTORC2_complex: symbol csa1848; levels 0-1; GO:0031932; UniProt Q9BPZ7 MAPKAP1; GeneID 79109; hgnc 18752; hgnc MAPKAP1; Ensembl ENSG00000119487; refseq NM_001006617; hgnc 3942
- Calmodulin_complex: symbol csa1844; levels 0-1; Reactome REACT_3178.2; GeneID 801; refseq NM_006888; refseq NM_001363669; UniProt P0DP23 CALM1; hgnc 1442; hgnc CALM1; Ensembl ENSG00000198668
- v-ATPase_complex: symbol csa1853; levels 0-1; GO:0046611
- DDB1:CUL4A_complex: symbol csa1854; levels 0-1; fixed; UniProt Q16531 DDB1; Ensembl ENSG00000167986; refseq NM_001923; hgnc DDB1; hgnc 2717; GeneID 1642; UniProt Q13619 CUL4A; refseq NM_003589
- AMPK_complex_neuron: symbol csa1840; levels 0-1; GO:0031588
- Ragulator:SLC38A9_complex: symbol csa1852; levels 0-1; Ensembl ENSG00000177058; refseq NM_173514; GeneID 153129; hgnc SLC38A9; UniProt Q8NBW4 SLC38A9; hgnc 26907
- sestrin:GATOR2_complex: symbol csa1850; levels 0-1; UniProt P58004 SESN2; refseq NM_031459; hgnc 20746; GeneID 83667; hgnc SESN2; Ensembl ENSG00000130766
- UBE2N:UBE2V1_complex: symbol csa1843; levels 0-1; fixed; hgnc UBE2V1; Ensembl ENSG00000244687; GeneID 7335; hgnc 12494; UniProt Q13404 UBE2V1; refseq NM_021988; Ensembl ENSG00000177889; hgnc UBE2N
- UCHL1:PRKN_complex: symbol csa1846; levels 0-1; GeneID 5071; UniProt O60260 PRKN; refseq NM_004562; hgnc 8607; Ensembl ENSG00000185345; hgnc PRKN; Ensembl ENSG00000154277; hgnc 12513
- GATOR2_complex: symbol csa1851; levels 0-1; fixed; GO:0061700
- SESN2: symbol sa11497; levels 0-1; UniProt P58004 SESN2; refseq NM_031459; hgnc 20746; GeneID 83667; hgnc SESN2; Ensembl ENSG00000130766
- caloric_space_restriction_phenotype: symbol sa11488; levels 0-1; fixed; GO:0061433
- NAD(+)_simple_molecule: symbol sa11565; levels 0-1; KEGG C00003; cas 53-84-9; Reactome REACT_5381.1; PubChem 5893; CHEBI:15846; HMDB HMDB0000902
- AMP_simple_molecule: symbol sa11483; levels 0-1; CHEBI:16027; HMDB HMDB0000045; cas 61-19-8; KEGG C00020; PubChem 6083
- RHEB_lysosome: symbol sa11480; levels 0-1; hgnc RHEB; hgnc 10011; Ensembl ENSG00000106615; UniProt Q15382 RHEB; GeneID 6009; refseq NM_005614
- nicotinamide_simple_molecule: symbol sa11571; levels 0-1; cas 98-92-0; CHEBI:17154; PubChem 936; HMDB HMDB0001406; KEGG C00153
- Ca2+_ion: symbol sa11489; levels 0-1; CHEBI:29108
- leucine_simple_molecule: symbol sa11495; levels 0-1; CHEBI:25017
- energy_space_homeostasis_phenotype: symbol sa11461; levels 0-1; fixed; GO:0097009
- arginine_simple_molecule: symbol sa11502; levels 0-1; CHEBI:29016
- PARP1: symbol sa11566; levels 0-1; hgnc PARP1; UniProt P09874 PARP1; Ensembl ENSG00000143799; hgnc 270; refseq NM_001618; GeneID 142
- DDIT4: symbol sa11481; levels 0-1; fixed; hgnc DDIT4; UniProt Q9NX09 DDIT4; Ensembl ENSG00000168209; hgnc 24944; GeneID 54541; refseq NM_019058
- epilepsy,_space_familial_space_focal_phenotype: symbol sa11499; levels 0-1; OMIM:617118; OMIM:617116; OMIM:604364
- mitochondrial_space_dysfunction_phenotype: symbol sa11578; levels 0-1; GO:0010823
- GSK3B: symbol sa11474; levels 0-1; fixed; hgnc GSK3B; GeneID 2932; Ensembl ENSG00000082701; hgnc 4617; UniProt P49841 GSK3B; refseq NM_001146156
- STK11_acetylated: symbol sa11580; levels 0-1; fixed; Ensembl ENSG00000118046; hgnc STK11; hgnc 11389; GeneID 6794; UniProt Q15831 STK11; refseq NM_000455
- Akt_space_pathway_phenotype: symbol sa11493; levels 0-1; GO:0043491
- DDIT4_phosphorylated: symbol sa11470; levels 0-1; hgnc DDIT4; UniProt Q9NX09 DDIT4; Ensembl ENSG00000168209; hgnc 24944; GeneID 54541; refseq NM_019058
- ROS_simple_molecule: symbol sa11575; levels 0-1; fixed; CHEBI:26523
- PRKN_neuron: symbol sa11482; levels 0-1; fixed; GeneID 5071; UniProt O60260 PRKN; refseq NM_004562; hgnc 8607; Ensembl ENSG00000185345; hgnc PRKN
- PRKN_neuron: symbol sa11464; levels 0-1; fixed; GeneID 5071; UniProt O60260 PRKN; refseq NM_004562; hgnc 8607; Ensembl ENSG00000185345; hgnc PRKN
- resveratrol_drug: symbol sa11641; levels 0-1; fixed; CHEBI:45713
- RPS6KB1_phosphorylated: symbol sa11473; levels 0-1; hgnc 10436; UniProt P23443 RPS6KB1; GeneID 6198; Ensembl ENSG00000108443; hgnc RPS6KB1; refseq NM_003161
- CAMKK2: symbol sa11486; levels 0-1; hgnc 1470; refseq NM_172226; GeneID 10645; UniProt Q96RR4 CAMKK2; hgnc CAMKK2; Ensembl ENSG00000110931
- NAMPT: symbol sa11568; levels 0-1; fixed; hgnc NAMPT; hgnc 30092; UniProt P43490 NAMPT; GeneID 10135; refseq NM_182790; Ensembl ENSG00000105835
- PHLPP1: symbol sa11491; levels 0-1; hgnc 20610; Ensembl ENSG00000081913; hgnc PHLPP1; refseq NM_194449; UniProt O60346 PHLPP1; GeneID 23239
- AKT1_phosphorylated: symbol sa11475; levels 0-1; fixed; GeneID 207; hgnc 391; hgnc AKT1; refseq NM_005163; UniProt P31749 AKT1; Ensembl ENSG00000142208
- parthanatos_phenotype: symbol sa11576; levels 0-1; GO:0070266
- amino_space_acids_simple_molecule_neuron: symbol sa11501; levels 0-1; CHEBI:33704
- apoptosis_phenotype: symbol sa11577; levels 0-1; GO:0006915
- ATP_simple_molecule: symbol sa11465; levels 0-1; CHEBI:15422; PubChem 5957; cas 56-65-5; HMDB HMDB0000538; KEGG C00002
- NAD_space_depletion_phenotype: symbol sa11572; levels 0-1; GO:0019677
- 2''-O-acetyl-ADP-D-ribose_simple_molecule: symbol sa11583; levels 0-1; CHEBI:76279
- glycolysis_phenotype: symbol sa11485; levels 0-1; GO:0045821
- UPS_phenotype: symbol sa11458; levels 0-1; fixed; GO:0000502
- GHRL: symbol sa11468; levels 0-1; fixed; hgnc 18129; Ensembl ENSG00000157017; GeneID 51738; UniProt Q9UBU3 GHRL; refseq NM_016362; hgnc GHRL
- RHEB_lysosome: symbol sa11503; levels 0-1; fixed; hgnc RHEB; hgnc 10011; Ensembl ENSG00000106615; UniProt Q15382 RHEB; GeneID 6009; refseq NM_005614
- catabolism_phenotype: symbol sa11463; levels 0-1; GO:0009056
- amino_space_acids_simple_molecule_lysosome: symbol sa11496; levels 0-1; CHEBI:33704
- UCHL1_neuron: symbol sa11500; levels 0-1; fixed; Ensembl ENSG00000154277; hgnc 12513; UniProt P09936 UCHL1; hgnc UCHL1; GeneID 7345; refseq NM_004181
- STK11: symbol sa11490; levels 0-1; Ensembl ENSG00000118046; hgnc STK11; hgnc 11389; GeneID 6794; UniProt Q15831 STK11; refseq NM_000455
- aging_phenotype: symbol sa11570; levels 0-1; GO:0007568
- MAPK1_phosphorylated_phosphorylated: symbol sa11477; levels 0-1; fixed; Ensembl ENSG00000100030; UniProt P28482 MAPK1; hgnc 6871; GeneID 5594; hgnc MAPK1; refseq NM_002745
- UCHL1_neuron: symbol sa11492; levels 0-1; Ensembl ENSG00000154277; hgnc 12513; UniProt P09936 UCHL1; hgnc UCHL1; GeneID 7345; refseq NM_004181
- NMRK1: symbol sa11569; levels 0-1; fixed; Ensembl ENSG00000106733; UniProt Q9NWW6 NMRK1; GeneID 54981; refseq NM_017881; hgnc 26057; hgnc NMRK1
- autophagy-lysosome_space_system_phenotype: symbol sa11494; levels 0-1; fixed; GO:0006914
- SIRT1: symbol sa11573; levels 0-1; hgnc 14929; GeneID 23411; Ensembl ENSG00000096717; UniProt Q96EB6 SIRT1; refseq NM_012238; hgnc SIRT1
- UCHL1_neuron: symbol sa11471; levels 0-1; fixed; Ensembl ENSG00000154277; hgnc 12513; UniProt P09936 UCHL1; hgnc UCHL1; GeneID 7345; refseq NM_004181
- excitotoxicity_phenotype: symbol sa11574; levels 0-1; fixed; GO:1900451
- PRKN_neuron: symbol sa11484; levels 0-1; fixed; GeneID 5071; UniProt O60260 PRKN; refseq NM_004562; hgnc 8607; Ensembl ENSG00000185345; hgnc PRKN
- PRKN_neuron: symbol sa11476; levels 0-1; fixed; GeneID 5071; UniProt O60260 PRKN; refseq NM_004562; hgnc 8607; Ensembl ENSG00000185345; hgnc PRKN
- nicotinamide_space_riboside_space_(NR)_simple_molecule: symbol sa11567; levels 0-1; fixed; cas 1341-23-7; KEGG C03150; CHEBI:15927; PubChem 439924; HMDB HMDB0000855
- cytosolic_space_calcium_space_ion_space_homeostasis_phenotype: symbol sa11487; levels 0-1; fixed; GO:0051480

Logical rules
- TSC1:TSC2_complex_neuron (csa1842): level 1 if csa1840 = 1 or sa11481 = 1; otherwise 0
   inputs: AMPK_complex_neuron (csa1840) (activates), DDIT4 (activates)
   PMID 21157483, PMID 25324725
- mTORC1_complex: level 1 if (csa1854 = 1 or sa11503 = 1 or csa1852 = 1) and sa11500 = 0; otherwise 0
   inputs: UCHL1_neuron (sa11500) (inhibits), DDB1:CUL4A_complex (activates), RHEB_lysosome (sa11503) (activates), Ragulator:SLC38A9_complex (activates)
   PMID 19143635, PMID 23297343
- GATOR1_complex: level 1 if csa1851 = 0; otherwise 0
   inputs: GATOR2_complex (inhibits)
   PMID 25819761, PMID 26449471, PMID 26721988
- TSC1:TSC2_complex_neuron (csa1841): level 1 if (sa11475 = 1 or sa11477 = 1) and csa1842 = 1; otherwise 0
   inputs: TSC1:TSC2_complex_neuron (csa1842) (activates), AKT1_phosphorylated (activates), MAPK1_phosphorylated_phosphorylated (activates)
   PMID 19143635, PMID 25324725, PMID 23802099, PMID 23361334, PMID 21307646
- AMPK_complex_neuron (csa1847): level 1 if sa11497 = 1; otherwise 0
   inputs: SESN2 (activates)
   PMID 26721988, PMID 26031332
- mTORC2_complex: level 1 if sa11473 = 0 or sa11500 = 1 or csa1842 = 1; otherwise 0
   inputs: RPS6KB1_phosphorylated (inhibits), UCHL1_neuron (sa11500) (activates), TSC1:TSC2_complex_neuron (csa1842) (activates)
   PMID 19995915, PMID 23802099, PMID 21329690, PMID 23297343, PMID 18411301, PMID 21329690
- Calmodulin_complex: level 1 if sa11489 = 1; otherwise 0
   inputs: Ca2+_ion (activates)
   PMID 22012985, PMID 20842175
- v-ATPase_complex: level 1 if sa11496 = 1; otherwise 0
   inputs: amino_space_acids_simple_molecule_lysosome (activates)
   PMID 27621362, PMID 27197071
- AMPK_complex_neuron (csa1840): level 1 if sa11486 = 1 or sa11490 = 1 or sa11641 = 1 or sa11468 = 1 or sa11488 = 1 or sa11461 = 1; otherwise 0
   inputs: CAMKK2 (activates), STK11 (activates), resveratrol_drug (activates), GHRL (activates), caloric_space_restriction_phenotype (activates), energy_space_homeostasis_phenotype (activates)
   PMID 22012985, PMID 16054095, PMID 21157483, PMID 14614828, PMID 22560220, PMID 21778691
- Ragulator:SLC38A9_complex: level 1 if sa11502 = 1 or csa1853 = 1; otherwise 0
   inputs: arginine_simple_molecule (activates), v-ATPase_complex (activates)
   PMID 27621362, PMID 23802099, PMID 21157483, PMID 23361334, PMID 26721988, PMID 20381137
- sestrin:GATOR2_complex: level 1 if sa11497 = 1 and csa1851 = 1; otherwise 0
   inputs: SESN2 (activates), GATOR2_complex (activates)
   PMID 25819761, PMID 26449471, PMID 26721988
- UCHL1:PRKN_complex: level 1 if sa11464 = 1 and sa11500 = 1 and sa11471 = 1 and sa11482 = 0 and sa11484 = 0 and sa11476 = 0; otherwise 0
   inputs: PRKN_neuron (sa11464) (activates), UCHL1_neuron (sa11500) (activates), UCHL1_neuron (sa11471) (activates), PRKN_neuron (sa11482) (inhibits), PRKN_neuron (sa11484) (inhibits), PRKN_neuron (sa11476) (inhibits)
   PMID 25403879
- SESN2: level 1 if sa11497 = 1 and sa11495 = 1; otherwise 0
   inputs: SESN2 (activates), leucine_simple_molecule (activates)
   PMID 26586190, PMID 25819761, PMID 26449471, PMID 26721988
- NAD(+)_simple_molecule: level 1 if sa11567 = 1 and sa11569 = 1 or sa11571 = 1 and sa11568 = 1 or sa11567 = 1 and sa11569 = 1; otherwise 0
   inputs: nicotinamide_space_riboside_space_(NR)_simple_molecule (activates), NMRK1 (activates), nicotinamide_simple_molecule (activates), NAMPT (activates)
   PMID 26785480, PMID 24786309, PMID 26785480, PMID 24786309, PMID 26785480, PMID 24786309
- AMP_simple_molecule: level 1 if sa11485 = 0; otherwise 0
   inputs: glycolysis_phenotype (inhibits)
   PMID 23802099
- RHEB_lysosome (sa11480): level 1 if sa11503 = 1 and csa1842 = 1; otherwise 0
   inputs: RHEB_lysosome (sa11503) (activates), TSC1:TSC2_complex_neuron (csa1842) (activates)
   PMID 25324725, PMID 23361334
- nicotinamide_simple_molecule: level 1 if sa11580 = 1 and sa11565 = 1 and sa11573 = 1 or sa11565 = 1 and sa11566 = 1; otherwise 0
   inputs: STK11_acetylated (activates), NAD(+)_simple_molecule (activates), SIRT1 (activates), PARP1 (activates)
   PMID 26785480, PMID 24093018, PMID 18687677, PMID 24786309, PMID 24582596, PMID 25881554
- Ca2+_ion: level 1 if sa11487 = 1; otherwise 0
   inputs: cytosolic_space_calcium_space_ion_space_homeostasis_phenotype (activates)
   PMID 22012985, PMID 20842175
- leucine_simple_molecule: level 1 if sa11501 = 1; otherwise 0
   inputs: amino_space_acids_simple_molecule_neuron (activates)
   PMID 25819761, PMID 26449471, PMID 26721988
- arginine_simple_molecule: level 1 if sa11496 = 1; otherwise 0
   inputs: amino_space_acids_simple_molecule_lysosome (activates)
   PMID 23802099, PMID 21157483, PMID 23361334, PMID 20381137
- PARP1: level 1 if (sa11575 = 1 or sa11574 = 1) and sa11566 = 1; otherwise 0
   inputs: PARP1 (activates), ROS_simple_molecule (activates), excitotoxicity_phenotype (activates)
   PMID 25881554, PMID 24232095, PMID 21390294
- epilepsy,_space_familial_space_focal_phenotype: level 1 if csa1855 = 1; otherwise 0
   inputs: GATOR1_complex (activates)
   PMID 27208208
- mitochondrial_space_dysfunction_phenotype: level 1 if sa11572 = 1; otherwise 0
   inputs: NAD_space_depletion_phenotype (activates)
   PMID 25881554, PMID 24232095, PMID 21390294
- Akt_space_pathway_phenotype: level 1 if csa1848 = 1 or sa11491 = 0; otherwise 0
   inputs: mTORC2_complex (activates), PHLPP1 (inhibits)
   PMID 25009465, PMID 23802099, PMID 19963289, PMID 23297343, PMID 20574456
- DDIT4_phosphorylated: level 1 if sa11481 = 1 and sa11474 = 1; otherwise 0
   inputs: DDIT4 (activates), GSK3B (activates)
   PMID 19963289
- RPS6KB1_phosphorylated: level 1 if csa1849 = 1; otherwise 0
   inputs: mTORC1_complex (activates)
   PMID 21329690
- CAMKK2: level 1 if csa1844 = 1; otherwise 0
   inputs: Calmodulin_complex (activates)
   PMID 16054096
- PHLPP1: level 1 if sa11500 = 0; otherwise 0
   inputs: UCHL1_neuron (sa11500) (inhibits)
   PMID 23297343, PMID 20574456
- parthanatos_phenotype: level 1 if sa11572 = 1; otherwise 0
   inputs: NAD_space_depletion_phenotype (activates)
   PMID 25881554
- amino_space_acids_simple_molecule_neuron: level 1 if sa11496 = 1; otherwise 0
   inputs: amino_space_acids_simple_molecule_lysosome (activates)
   PMID 25819761, PMID 26449471, PMID 26721988
- apoptosis_phenotype: level 1 if sa11572 = 1; otherwise 0
   inputs: NAD_space_depletion_phenotype (activates)
   PMID 25881554, PMID 20181594, PMID 21390294
- ATP_simple_molecule: level 1 if sa11485 = 1; otherwise 0
   inputs: glycolysis_phenotype (activates)
   PMID 23802099
- NAD_space_depletion_phenotype: level 1 if sa11571 = 1; otherwise 0
   inputs: nicotinamide_simple_molecule (activates)
   PMID 26785480, PMID 20181594, PMID 21390294, PMID 24786309
- 2''-O-acetyl-ADP-D-ribose_simple_molecule: level 1 if sa11580 = 1 and sa11565 = 1 and sa11573 = 1; otherwise 0
   inputs: STK11_acetylated (activates), NAD(+)_simple_molecule (activates), SIRT1 (activates)
   PMID 26785480, PMID 24093018, PMID 18687677, PMID 24786309, PMID 24582596
- glycolysis_phenotype: level 1 if csa1840 = 1; otherwise 0
   inputs: AMPK_complex_neuron (csa1840) (activates)
   PMID 23802099
- catabolism_phenotype: level 1 if csa1840 = 1; otherwise 0
   inputs: AMPK_complex_neuron (csa1840) (activates)
   PMID 23802099
- amino_space_acids_simple_molecule_lysosome: level 1 if sa11494 = 1; otherwise 0
   inputs: autophagy-lysosome_space_system_phenotype (activates)
   PMID 23802099
- STK11: level 1 if sa11580 = 1 and sa11565 = 1 and sa11573 = 1 or sa11483 = 1 or sa11465 = 0; otherwise 0
   inputs: STK11_acetylated (activates), NAD(+)_simple_molecule (activates), SIRT1 (activates), AMP_simple_molecule (activates), ATP_simple_molecule (inhibits)
   PMID 26785480, PMID 24093018, PMID 18687677, PMID 24786309, PMID 24582596, PMID 14614828
- aging_phenotype: level 1 if sa11567 = 0; otherwise 0
   inputs: nicotinamide_space_riboside_space_(NR)_simple_molecule (inhibits)
   PMID 27313027, PMID 26785480, PMID 24786309
- UCHL1_neuron (sa11492): level 1 if csa1846 = 1 and csa1843 = 1; otherwise 0
   inputs: UCHL1:PRKN_complex (activates), UBE2N:UBE2V1_complex (activates)
   PMID 25403879
- SIRT1: level 1 if sa11488 = 1 or sa11641 = 1 or sa11571 = 0 or sa11565 = 1; otherwise 0
   inputs: caloric_space_restriction_phenotype (activates), resveratrol_drug (activates), nicotinamide_simple_molecule (inhibits), NAD(+)_simple_molecule (activates)
   PMID 21364612, PMID 19276888, PMID 19262508, PMID 21658599, PMID 21364612, PMID 22560220